Methanol degradation: steps and enzymes across species

Class: One-carbon metabolism. Curated in 3 organisms.

Members:
- Lanthanide-dependent methanol dehydrogenase XoxF (EC 1.1.2.10), 1 protein: 2 Fe(III)-[cytochrome cL] + methanol = 2 Fe(II)-[cytochrome cL] + formaldehyde + 2 H(+)
- Lanthanide-dependent methanol dehydrogenase (EC 1.1.2.10), 1 protein: 2 Fe(III)-[cytochrome cL] + methanol = 2 Fe(II)-[cytochrome cL] + formaldehyde + 2 H(+); 4 Fe(III)-[cytochrome cL] + methanol + H2O = 4 Fe(II)-[cytochrome cL] + formate + 5 H(+); 2 Fe(III)-[cytochrome cL] + a primary alcohol = 2 Fe(II)-[cytochrome cL] + an aldehyde + 2 H(+)

Sub-pathway: formaldehyde from methanol
Step 1 of 1:
- NAD-dependent methanol dehydrogenase (EC 1.1.1.244), 1 protein: methanol + NAD(+) = formaldehyde + NADH + H(+)
